SynGO synapse annotation of Myo5b
Organism: Rattus norvegicus
Type: Gene Ontology causal activity model
Rationale: Fig.4: MyoVb Constitutively Traffics REs (recycling endosomes) in Spines by Interacting with Rab11-FIP2 Fig.5: MyoVb Mediates Endosome Translocation into Spines during LTP 3/11/2017 Pim - I have decided against functionally linking role in RE-localization to the the observed phenomena of AMPAR insertion and spine morphology since not directly shown in paper.. Experimental description: M&M: Hippocampal neuron cultures were prepared from E18 rat embryos co-IPs of endogenous proteins were done from whole rat brains Electrophysiology was done in brain slices from MyoVb Y119G transgenic mice or wild type FVB mice (Charles River) 3/11/2017 Pim - Overexpressed Myo5b is of rat species: "Rat MyoVb full-length cDNA (brain isoform) was amplified by PCR from pcDNA3.1EMyoVb (Provance et al., 2004) "

Annotated activities:
1. activity of Myo5b [cell-based assay, confocal microscopy, over expression analysis: PMID 18984164]
   part of: synaptic vesicle recycling via endosome (occurs in glutamatergic synapse (part of hippocampal formation)) [PMID 18984164]

Gene products: Myo5b